uracil degradation I (reductive)
Source: HumanCyc, through Pathway Commons. Organism: Homo sapiens.
Genes (3): DPYD, DPYS, UPB1
Small molecules (5): 5,6-dihydrouracil; N-carbamoyl-beta-alaninate; ammonium; beta-alanine zwitterion; uracil
These relations were computed from reaction records, so a cited paper may support only one of the underlying steps.

Network:
- DPYD catalyses a step that precedes the step catalysed by DPYS [PMID 1512248, 8083224, 8221682, 8973361, 9718352, 14705962].
- DPYS catalyses a step that precedes the step catalysed by UPB1 [PMID 9718352, 10989446, 11508704, 15385443].
- N-carbamoyl-beta-alaninate is consumed under control of UPB1 [PMID 11508704, 15385443].
- 5,6-dihydrouracil is consumed under control of DPYS [PMID 8973361, 9718352].
- uracil is consumed under control of DPYD [PMID 1512248, 8083224, 8221682, 14705962].
- N-carbamoyl-beta-alaninate is used to produce ammonium [PMID 10542323, 12450676, 15385443]; beta-alanine zwitterion [PMID 15385443].
- 5,6-dihydrouracil is used to produce N-carbamoyl-beta-alaninate [PMID 8973361, 9718352].
- uracil is used to produce 5,6-dihydrouracil [PMID 1260500, 1512248, 8083224, 8221682].
- DPYD controls production of 5,6-dihydrouracil [PMID 1512248, 8083224, 8221682, 14705962].
- DPYS controls production of N-carbamoyl-beta-alaninate [PMID 8973361, 9718352].
- UPB1 controls production of ammonium [PMID 10989446, 11508704, 15385443]; beta-alanine zwitterion [PMID 11508704, 15385443].